A glycan

## Properties
- Mass: 6445 (Asn)
- Composition: (Gal)12 (GlcNAc)14 (LFuc)6 (Man)3 (Neu5Ac)1 (Asn)1

This glycan is (Gal)12 (GlcNAc)14 (LFuc)6 (Man)3 (Neu5Ac)1 (Asn)1.
KEGG glycan G11847

## Cross-references
- CCSD
- GlyTouCan: G81096RM
- JCGGDB: JCGG-STR000374
